L-proline biosynthesis in Xanthomonas euvesicatoria pv. vesicatoria (strain 85-10) (Xanthomonas campestris pv. vesicatoria)

Class: Amino-acid biosynthesis

Sub-pathway: L-glutamate 5-semialdehyde from L-glutamate
Step 1 of 2: Glutamate 5-kinase, gene proB (XCV2542), UniProt Q3BSJ0, EC 2.7.2.11
  L-glutamate + ATP = L-glutamyl 5-phosphate + ADP [RHEA:14877]
  Location: Cytoplasm
  Function: Catalyzes the transfer of a phosphate group to glutamate to form L-glutamate 5-phosphate.
  Evidence for the pathway: by sequence model
Step 2 of 2: Gamma-glutamyl phosphate reductase, gene proA (XCV2541), UniProt Q3BSJ1, EC 1.2.1.41
  L-glutamate 5-semialdehyde + phosphate + NADP(+) = L-glutamyl 5-phosphate + NADPH + H(+) [RHEA:19541]
  Location: Cytoplasm
  Evidence for the pathway: by sequence model
